Organism: Mus musculus

Ligands in cell-cell communication lists:
- 15-Epi-lipoxin A4: listed by MEBOCOST; metabolite receptor
- Anxa1 (Annexin A1): listed by CellChatDB v2; ANNEXIN signalling; secreted signaling; PMID 33082511
- LXA4 (made or released through Alox12): listed by CellChatDB v2; LXA4 signalling; non-protein signaling; PMID 33082511
- LXA4 (made or released through Alox5+Alox5ap+Ltc4s): listed by CellChatDB v2; LXA4 signalling; non-protein signaling; PMID 33082511
- Lipoxin A4: listed by MEBOCOST; metabolite receptor

Receptor: Fpr-rs6
Protein name: Formyl peptide receptor-related sequence 6